Possible Homo sapiens genes, matched automatically to the figure's text: AANAT, ME1, CLOCK

Caption: Outline of melatonin biosynthesis and function. Amphibians, reptiles, and fishes can detect light by photoreceptor cells of the retinae and pinealocytes of the pineal glands. (A) Photic detecting and transforming system includes the retina photoreceptor cells and the pinealocytes; (B) Melatonin synthesis pathway is summarized in the frame; (C) Melatonin performs its various biological functions in different tissues and at different growth/development phases through binding to its receptors. In mammals the photoreceptive role of the pineal gland is lost.
Paper: Molecular Evolution of Aralkylamine N-Acetyltransferase in Fish: A Genomic Survey. Jia Li, et al. Int J Mol Sci. 2016 Jan;17(1):51. PMC4730296, Figure 1
Pathway figure: Outline of melatonin biosynthesis and function
